Organism: Homo sapiens
Modification: phosphorylation

Substrates and sites (the sources may list a subunit or partner of the modifying enzyme):
MAP2K1: Ser218 [dbPTM; PMID 8131746]; Ser222 [dbPTM; PMID 17192257, 8131746]
MAP2K2: Ser222 [NCI-PID, REACH, SIGNOR, dbPTM; PMID 10327068, 10567369, 10969079, 11136732, 11948414, 12750173, 12920017, 15342917, 15466214, 16129686, 18799465, 19219045, 19541618, 32471307, 7898932, 8157000, 8223433, 8607979, 8933152, 17116858, 18669648, 19369195]
MYC: Thr8 [PhosphoSite, dbPTM; PMID 9315742]

Enzyme: ZHX2
Protein name: Zinc fingers and homeoboxes protein 2